Reaction: ethylbenzene = styrene
Not balanced or not checked.
Compounds:
- ethylbenzene (MNXM2120; chebi:16101), C8H10, charge 0, SMILES CCC1=CC=CC=C1
- styrene (MNXM732935; chebi:27452), C8H8, charge 0, SMILES C=CC1=CC=CC=C1

The same reaction in each source database:
- KEGG: Ethylbenzene <=> Styrene + 2 H+
- ModelSEED: Ethylenzene = 2 H+ + Styrene

Names: R05424; naphthalene 1,2-dioxygenase
EC numbers: 1.14.12.12 (naphthalene 1,2-dioxygenase)
Source identifiers: KEGG R05424, ModelSEED rxn03724
MetaNetX MNXR109572
